A human disease entry

[Genes]
TBCE (tubulin folding cofactor E)

The disease described above: Hypoparathyroidism-retardation-dysmorphism syndrome
KEGG disease H00622
Also called: Sanjad-Sakati syndrome
Category: Congenital malformation

Hypoparathyroidism-retardation-dysmorphism (HRD) syndrome is an autosomal recessively inherited condition reported in patients of Middle Eastern origin. It is characterized by permanent congenital hypocalcemia associated with hypoparathyroidism, prenatal and postnatal growth retardation, seizures, and facial anomalies. The dysmorphic features include deep-set eyes, depressed nasal bridge, thin upper lip, and ear anomalies.

[Classification]
Human diseases in ICD-11 classification > 20 Developmental anomalies > Multiple developmental anomalies or syndromes > LD24  Syndromes with skeletal anomalies as a major feature

[Cross-references]
ICD-11: LD24.D
MeSH: C537157
OMIM: 241410

[References]
Parvari R et al. Mutation of TBCE causes hypoparathyroidism-retardation-dysmorphism and autosomal recessive Kenny-Caffey syndrome. Nat Genet 32:448-52 (2002) doi:10.1038/ng1012
Courtens W et al. Hypoparathyroidism-retardation-dysmorphism syndrome in a girl: A new variant not caused by a TBCE mutation--clinical report and review. Am J Med Genet A 140:611-7 (2006) doi:10.1002/ajmg.a.31122
Al Tawil K et al. Hypoparathyroidism-retardation-dysmorphism (HRD) syndrome in triplets. Am J Med Genet A 135:200-1 (2005) doi:10.1002/ajmg.a.30666
